Organism: Escherichia coli K-12 MG1655
Source: RegulonDB 14.5
Regulator type: transcription factor
Targets: 26 genes (24 activated, 2 repressed, 0 both)
Sequences: binding site in capitals, flanks in lower case

Regulated transcription units and genes:
- gadBC (promoter gadBp, sigma70): gadB, glutamate decarboxylase B; gadC, L-glutamate:4-aminobutyrate antiporter
    activator when phosphorylated, site taaataacatTAGGATTTTGTTATttaaacacga at -64.5 from the transcription start; weak evidence (a person inferred or reviewed a computer inference of sequence function based on similarity to a consensus sequence.; gene expression analysis). PMID 17185552, 21571995
- gadAX (promoter gadAp, sigma70): gadA, glutamate decarboxylase A; gadX, DNA-binding transcriptional dual regulator GadX
    repressor when phosphorylated, site tgcttccattGCGGATAAATCCTActtttttatt at -18.5 from the transcription start; confirmed evidence (inferred by a human based on computational evidence; binding of purified proteins; site mutation; gene expression analysis). PMID 17185552, 20189963, 20435136
- hdeAB-yhiD (promoter hdeAp, sigma70): hdeA, periplasmic acid stress chaperone HdeA; hdeB, periplasmic acid stress chaperone HdeB; yhiD, inner membrane protein YhiD
    activator when phosphorylated; weak evidence (gene expression analysis). PMID 21571995
- hdeD (promoter hdeDp, sigma70): hdeD, acid-resistance membrane protein
    activator when phosphorylated; weak evidence (gene expression analysis). PMID 21571995
- gadY (promoter gadYp, sigma38): gadY, small regulatory RNA GadY
    activator when phosphorylated; weak evidence (gene expression analysis). PMID 21571995
- safA-ydeO (promoter safAp, sigma70): safA, two-component system connector SafA; ydeO, DNA-binding transcriptional dual regulator YdeO
    activator when phosphorylated; weak evidence (gene expression analysis). PMID 21571995
- ydeP (promoter ydePp, sigma70): ydeP, putative oxidoreductase YdeP
    activator when phosphorylated; strong evidence (binding of purified proteins; gene expression analysis). PMID 21571995, 26010043
- lolA-rarA (promoter lolAp, sigma70): lolA, outer membrane lipoprotein carrier protein; rarA, replication-associated recombination protein A
    activator when phosphorylated, site aactgaaaatTCAGTATTTTCTTCtttcctcaag at -43.5 from the transcription start; weak evidence (a person inferred or reviewed a computer inference of sequence function based on similarity to a consensus sequence.; gene expression analysis). PMID 22563052
- rseD-rpoE-rseABC (promoter rseDp2, sigma70): rseD, rpoE leader peptide; rpoE, RNA polymerase sigma factor RpoE; rseA, anti-sigma-E factor RseA; rseB, anti-sigma factor stabilizing protein RseB; rseC, regulatory protein RseC
    activator when phosphorylated, site aatttactaaACATGGTTTGGTCAgcatagcatc at -52.5 from the transcription start; confirmed evidence (a person inferred or reviewed a computer inference of sequence function based on similarity to a consensus sequence.; binding of purified proteins; site mutation). PMID 27629414
- gadBC (promoter gadBp2, sigma38): gadB, glutamate decarboxylase B; gadC, L-glutamate:4-aminobutyrate antiporter
    activator when phosphorylated, site taaataacatTAGGATTTTGTTATttaaacacga at -64.5 from the transcription start; weak evidence (a person inferred or reviewed a computer inference of sequence function based on similarity to a consensus sequence.; gene expression analysis). PMID 17185552, 21571995
- hdeAB-yhiD (promoter hdeAp2, sigma38): hdeA, periplasmic acid stress chaperone HdeA; hdeB, periplasmic acid stress chaperone HdeB; yhiD, inner membrane protein YhiD
    activator when phosphorylated; weak evidence (gene expression analysis). PMID 21571995
- gadAX (promoter gadAp2, sigma38): gadA, glutamate decarboxylase A; gadX, DNA-binding transcriptional dual regulator GadX
    repressor when phosphorylated, site tgcttccattGCGGATAAATCCTActtttttatt at -18.5 from the transcription start; confirmed evidence (inferred by a human based on computational evidence; binding of purified proteins; site mutation; gene expression analysis). PMID 17185552, 20189963, 20435136
- hdeD (promoter hdeDp2, sigma38): hdeD, acid-resistance membrane protein
    activator when phosphorylated; weak evidence (gene expression analysis). PMID 21571995
- rseD-rpoE-rseABC (promoter rseDp1, sigma54): rseD, rpoE leader peptide; rpoE, RNA polymerase sigma factor RpoE; rseA, anti-sigma-E factor RseA; rseB, anti-sigma factor stabilizing protein RseB; rseC, regulatory protein RseC
    activator when phosphorylated, site aatttactaaACATGGTTTGGTCAgcatagcatc at -52.5 from the transcription start; confirmed evidence (a person inferred or reviewed a computer inference of sequence function based on similarity to a consensus sequence.; binding of purified proteins; site mutation). PMID 27629414
- osmB (promoter osmBp1, sigma38): osmB, osmotically-inducible lipoprotein OsmB
    activator when phosphorylated, site ggttgataatTAAGACTATTTACCtgttattaac at -41.5 from the transcription start; weak evidence (a person inferred or reviewed a computer inference of sequence function based on similarity to a consensus sequence.; gene expression analysis). PMID 15838058
- osmC (promoter osmCp1, sigma70): osmC, osmotically inducible peroxiredoxin OsmC
    activator when phosphorylated, site cggattttatTCGGAATATCCTGCttatcctcgt at -41.5 from the transcription start; confirmed evidence (binding of purified proteins; site mutation; gene expression analysis). PMID 11566985, 15901715
- bdm-sra (promoter bdmp): bdm, biofilm-dependent modulation protein; sra, ribosome-associated protein Sra
    activator when phosphorylated, site aatcatcaacCAGGACTAATCTTAacaacgaagc at -41.5 from the transcription start; strong evidence (binding of purified proteins; gene expression analysis). PMID 15901715
- ftsAZ (promoter ftsAp1, sigma70): ftsA, cell division protein FtsA; ftsZ, cell division protein FtsZ
    activator when phosphorylated, site ctgatgaattGAAGATTCATCTGGttgaatatgt at -43.5 from the transcription start; strong evidence (a person inferred or reviewed a computer inference of sequence function based on similarity to a consensus sequence.; site mutation; gene expression analysis). PMID 10564486
- rprA (promoter rprAp): rprA, small regulatory RNA RprA
    activator when phosphorylated, site tttaaactaaTGAGACGAATCTGAtcgacgcaaa at -42.5 from the transcription start; strong evidence (a person inferred or reviewed a computer inference of sequence function based on similarity to a consensus sequence.; site mutation; gene expression analysis). PMID 12410838

Regulon: RcsB regulon
RcsB protein for "Regulator capsule synthesis B," is a response regulator that belongs to the multicomponent RcsF/RcsC/RcsD/RcsA-RcsB phosphorelay system and is involved in the regulation of the synthesis of colanic acid capsule, cell division, periplasmic proteins, motility, biofilm formation, and a small RNA . The response regulator RcsB is the principal regulator of this system and is capable of forming complexes with the RcsA and MatA, DctR, and BglJ proteins (forming a heterodimer) , while RcsB activates the others genes independently (in the form of a homodimer) . RcsC is a sensor histidine kinase and is known to be a transmembrane protein composed of three domains: the external sensory domain (amino terminal), a cytoplasmic transmitter domain (carboxyl terminal), and a transmembrane hydrophobic central domain (unknown function).
Encoded by: rcsB
Also called: RcsB response regulator; RcsB
Active forms: DNA-binding transcriptional dual regulator RcsB-phosphorylated
